# MAP1LC3A
Organism: Homo sapiens
Identifier: Q9H492
Protein name: Microtubule-associated protein 1 light chain 3 alpha

Regulation collected from pathway and interaction resources:
NBR1 (Next to BRCA1 gene 1 protein) activates MAP1LC3A [ELM, HINT, InnateDB, IntAct, Lit-BM-17, SIGNOR, SPIKE; PMID 19250911, 21620860, 19427866, 23022382, 21935636]
ATG7 (Ubiquitin-like modifier-activating enzyme ATG7) activates MAP1LC3A [HINT, SIGNOR, SPIKE; PMID 16303767, 20562859, 31857589, 22170151]
FYCO1 (FYVE and coiled-coil domain-containing protein 1) activates MAP1LC3A [ELM, HINT, SIGNOR, SPIKE; PMID 27246247, 20562859, 26468287]
E2F1 (Transcription factor E2F1) acts on MAP1LC3A [ARN; PMID 18408756]
PRKACA (cAMP-dependent protein kinase catalytic subunit alpha) acts on MAP1LC3A [PhosphoSite, iPTMnet; PMID 20713600]
STK3 (Serine/threonine-protein kinase 3) acts on MAP1LC3A [SPIKE, iPTMnet; PMID 20562859]
STK4 (Serine/threonine-protein kinase 4) acts on MAP1LC3A [SPIKE, iPTMnet; PMID 20562859]
TP53INP1 (Tumor protein p53-inducible nuclear protein 1) activates MAP1LC3A [Lit-BM-17, SIGNOR; PMID 22421968]
TP53INP2 (Tumor protein p53-inducible nuclear protein 2) activates MAP1LC3A [InnateDB, SIGNOR; PMID 19056683]
E2F1 (Transcription factor E2F1) induces transcription of MAP1LC3A [TFactS, TRRUST, DoRothEA confidence A; PMID 18408756]
EGR1 (Early growth response protein 1) induces transcription of MAP1LC3A [ExTRI, NTNU.Curated, PAZAR, DoRothEA confidence D; PMID 20479004]
hsa-miR-204-3p targets the mRNA of MAP1LC3A [ncRDeathDB; PMID 25517751]
hsa-miR-204-5p targets the mRNA of MAP1LC3A [ncRDeathDB; PMID 25517751]
hsa-miR-324-5p targets the mRNA of MAP1LC3A [miRTarBase; PMID 38581048]
hsa-miR-335 targets the mRNA of MAP1LC3A [ncRDeathDB; PMID 18185580]
hsa-miR-335* targets the mRNA of MAP1LC3A [ncRDeathDB; PMID 18185580]
hsa-miR-375-3p targets the mRNA of MAP1LC3A [ncRDeathDB; PMID 22929050]
BANCR acts on MAP1LC3A [ncRDeathDB; PMID 25289082]
Phosphorylation at Ser12 by PRKACA [PhosphoSite]
Binding partners, no direction known: AKAP13 [InnateDB, Lit-BM-17; PMID 19696020]; APP [BioGRID, InnateDB; PMID 25126727, 21832049]; ATG13 [DIP, ELM, HINT, IntAct, Lit-BM-17; PMID 24290141, 31053714, 24100292, 28253953, 23043107]; ATG4B [BioGRID, HINT, HuRI, InnateDB, IntAct, KEGG-MEDICUS, Lit-BM-17, SPIKE; PMID 16183633, 19322194, 19549685, 20562859, 28287329, 15187094, 32296183, 16169070]; CLINT1 [SPIKE; PMID 20562859]; CLTA [SPIKE; PMID 20562859]; CLTC [SPIKE; PMID 20562859]; CUL3 [SPIKE; PMID 20562859]; FUNDC1 [HINT, IntAct; PMID 20562859, 25416956]; GABARAP [SPIKE; PMID 20562859]; HACD3 [SPIKE; PMID 20562859]; HADHA [SPIKE; PMID 20562859]; HADHB [SPIKE; PMID 20562859]; IRGQ [HuRI, IntAct; PMID 32296183]; KEAP1 [SPIKE; PMID 20562859]; KIF15 [HPRD, SPIKE; PMID 16169070]; KXD1 [HuRI, IntAct; PMID 25416956, 32296183]; MAP1A [HPRD, SPIKE; PMID 2470876, 7908909, 20562859]; MAP1B [SPIKE; PMID 20562859]; MAP1LC3B [SPIKE; PMID 20562859]; NEDD4 [HINT, SPIKE; PMID 20562859, 29251248]; NIPSNAP1 [SPIKE; PMID 20562859]; NSMAF [SPIKE; PMID 20562859]; OPTN [ELM, HINT, Lit-BM-17; PMID 21617041, 23805866, 25026213, 37219487]; PDCD6IP [SPIKE; PMID 20562859]; PIAS4 [HPRD, SPIKE; PMID 15383276, 16713569]; PIK3C2A [SPIKE; PMID 20562859]; PRKCI [SPIKE; PMID 20562859]; PRPF40A [HPRD, SPIKE; PMID 15383276, 16713569]; RAB3GAP1 [SPIKE; PMID 20562859]
Binding partners, no direction known: RAB3GAP2 [SPIKE; PMID 20562859]; RASSF5 [SPIKE; PMID 20562859]; RB1CC1 [ELM, HINT; PMID 31053714, 24290141, 28253953]; RETREG3 [HINT, HuRI, IntAct; PMID 26040720, 25416956, 29892012, 32296183]; SAFB2 [SPIKE; PMID 20562859]; TMEM160 [SPIKE; PMID 20562859]; TNIP1 [HINT, HuRI, IntAct; PMID 36574265, 25416956, 31515488, 32296183]; ULK1 [ELM, HINT; PMID 31053714, 24290141, 28253953]; USP11 [SPIKE; PMID 20562859]

Intercellular roles and location: intracellular